Glycolysis / Gluconeogenesis (SBML model, repository biomodels-net/path2models) (part 1 of 2)

Organism: Saccharomyces cerevisiae S288C
Annotated as: KEGG sce00010, GO:0006096, GO:0006094

Model of “Glycolysis / Gluconeogenesis” in “Saccharomyces cerevisiae S288C”
Glycolysis is the process of converting glucose into pyruvate and generating small amounts of ATP (energy) and NADH (reducing power). It is a central pathway that produces important precursor metabolites: six-carbon compounds of glucose-6P and fructose-6P and three-carbon compounds of glycerone-P, glyceraldehyde-3P, glycerate-3P, phosphoenolpyruvate, and pyruvate [MD:M00001]. Acetyl-CoA, another important precursor metabolite, is produced by oxidative decarboxylation of pyruvate [MD:M00307]. When the enzyme genes of this pathway are examined in completely sequenced genomes, the reaction steps of three-carbon compounds from glycerone-P to pyruvate form a conserved core module [MD:M00002], which is found in almost all organisms and which often corresponds to operon structures in bacterial genomes. Gluconeogenesis is a synthesis pathway of glucose from noncarbohydrate precursors. It is essentially a reversal of glycolysis with minor variations of alternative paths [MD:M00003].
Original Entry
KGML comment: “Creation date: Feb 4, 2011 15:59:45 +0900 (GMT+09:00)”
KGML version was: 0.71
This file has been generated by KEGGtranslator version 1.2.0

Compartments: Glycolysis / Gluconeogenesis (size 1)

Species
- FBA1: initial 1; KEGG sce:YKL060C; GeneID 853805; UniProt P14540 FBA1. Original Kegg Entry Description for “FBA1, LOT1”: Fba1p (EC:4.1.2.13)
- ALD5...: symbol ALD5; initial 1; KEGG sce:YER073W; KEGG sce:YOR374W; KEGG sce:YPL061W; GeneID 856804; GeneID 854556; GeneID 856044; UniProt P40047 ALD5; UniProt P46367 ALD4. Original Kegg Entry Description for “ALD5”: Ald5p (EC:1.2.1.5) Description for “ALD4, ALD7”: Ald4p (EC:1.2.1.5) Description for “ALD6, ALD1”: Ald6p (EC:1.2.1.4)
- E6.2.1.13: symbol E62113; initial 1; KEGG K01905; GO:0043758. Original Kegg Entry Description for “E6.2.1.13”: acetyl-CoA synthetase (ADP-forming) [EC:6.2.1.13]
- ALD3...: symbol ALD3; initial 1; KEGG sce:YMR169C; KEGG sce:YMR170C; GeneID 855205; GeneID 855206; UniProt P54114 ALD3; UniProt P47771 ALD2. Original Kegg Entry Description for “ALD3”: Ald3p (EC:1.2.1.3) Description for “ALD2”: Ald2p (EC:1.2.1.3)
- Acetate: initial 1; KEGG C00033; CHEBI:15366. Original Kegg Entry Ethanoic acid All given names: Acetate Acetic acid Ethanoic acid Formula: C2H4O2
- Pentose phosphate pathway - Saccharomyces cerevisiae (budding yeast): symbol Pentose_phosphate_pathway__Saccharomyces_cerevisiae_budding_yeast; initial 1; KEGG sce00030; GO:0006098. Original Kegg Entry Pentose phosphate pathway - Saccharomyces cerevisiae (budding yeast)
- Starch and sucrose metabolism - Saccharomyces cerevisiae (budding yeast): symbol Starch_and_sucrose_metabolism__Saccharomyces_cerevisiae_budding_yeast; initial 1; KEGG sce00500; GO:0005982; GO:0005985. Original Kegg Entry Starch and sucrose metabolism - Saccharomyces cerevisiae (budding yeast)
- THI3: initial 1; KEGG sce:YDL080C; KEGG sce:YGR087C; KEGG sce:YLR044C; KEGG sce:YLR134W; GeneID 851479; GeneID 852978; GeneID 850733; GeneID 850825. Original Kegg Entry Description for “THI3, KID1”: Thi3p (EC:4.1.1.72 4.1.1.1) Description for “PDC6”: Pdc6p (EC:4.1.1.74 4.1.1.72 4.1.1.- 4.1.1.1) Description for “PDC1”: Pdc1p (EC:4.1.1.74 4.1.1.72 4.1.1.- 4.1.1.1) Description for “PDC5”: Pdc5p (EC:4.1.1.74 4.1.1.72 4.1.1.- 4.1.1.1)
- ADH7: initial 1; KEGG sce:YCR105W; KEGG sce:YMR318C; GeneID 850469; GeneID 855368; UniProt P25377 ADH7; UniProt Q04894 ADH6. Original Kegg Entry Description for “ADH7, ADHVII”: Adh7p (EC:1.1.1.2) Description for “ADH6, ADHVI”: Adh6p (EC:1.1.1.2)
- ADH5...: symbol ADH5; initial 1; KEGG sce:YBR145W; KEGG sce:YDL168W; KEGG sce:YGL256W; KEGG sce:YMR083W; KEGG sce:YMR303C; KEGG sce:YOL086C; GeneID 852442; GeneID 851386. Original Kegg Entry Description for “ADH5”: Adh5p (EC:1.1.1.190 1.1.1.1) Description for “SFA1, ADH5”: Sfa1p (EC:1.1.1.284 1.1.1.1) Description for “ADH4, NRC465, ZRG5”: Adh4p (EC:1.1.1.190 1.1.1.1) Description for “ADH3”: Adh3p (EC:1.1.1.190 1.1.1.1) Description for “ADH2, ADR2”: Adh2p (EC:1.1.1.190 1.1.1.1) Description for “ADH1, ADC1”: Adh1p (EC:1.1.1.190 1.1.1.1)
- THI3: symbol THI3_1; initial 1; KEGG sce:YDL080C; KEGG sce:YGR087C; KEGG sce:YLR044C; KEGG sce:YLR134W; GeneID 851479; GeneID 852978; GeneID 850733; GeneID 850825. Original Kegg Entry Description for “THI3, KID1”: Thi3p (EC:4.1.1.72 4.1.1.1) Description for “PDC6”: Pdc6p (EC:4.1.1.74 4.1.1.72 4.1.1.- 4.1.1.1) Description for “PDC1”: Pdc1p (EC:4.1.1.74 4.1.1.72 4.1.1.- 4.1.1.1) Description for “PDC5”: Pdc5p (EC:4.1.1.74 4.1.1.72 4.1.1.- 4.1.1.1)
- PDB1...: symbol PDB1; initial 1; KEGG sce:YBR221C; KEGG sce:YER178W; GeneID 852522; GeneID 856925; UniProt P32473 PDB1; UniProt P16387 PDA1. Original Kegg Entry Description for “PDB1”: Pdb1p (EC:1.2.4.1) Description for “PDA1”: Pda1p (EC:1.2.4.1)
- PDB1...: symbol PDB1_1; initial 1; KEGG sce:YBR221C; KEGG sce:YER178W; GeneID 852522; GeneID 856925; UniProt P32473 PDB1; UniProt P16387 PDA1. Original Kegg Entry Description for “PDB1”: Pdb1p (EC:1.2.4.1) Description for “PDA1”: Pda1p (EC:1.2.4.1)
- LAT1: initial 1; KEGG sce:YNL071W; GeneID 855653; UniProt P12695 LAT1. Original Kegg Entry Description for “LAT1, ODP2, PDA2”: Lat1p (EC:2.3.1.12)
- LDH: initial 1; KEGG K00016; GeneID 160287; GeneID 451063; GeneID 100173786; GeneID 693731; GeneID 106557; GeneID 24533; GeneID 475101. Original Kegg Entry Description for “LDH, ldh”: L-lactate dehydrogenase [EC:1.1.1.27]
- Pyruvate metabolism - Saccharomyces cerevisiae (budding yeast): symbol Pyruvate_metabolism__Saccharomyces_cerevisiae_budding_yeast; initial 1; KEGG sce00620; GO:0006090. Original Kegg Entry Pyruvate metabolism - Saccharomyces cerevisiae (budding yeast)
- CDC19: initial 1; KEGG sce:YAL038W; KEGG sce:YOR347C; GeneID 851193; GeneID 854529; UniProt P00549 CDC19; UniProt P52489 PYK2. Original Kegg Entry Description for “CDC19, PYK1”: Cdc19p (EC:2.7.1.40) Description for “PYK2”: Pyk2p (EC:2.7.1.40)
- Citrate cycle (TCA cycle) - Saccharomyces cerevisiae (budding yeast): symbol Citrate_cycle_TCA_cycle__Saccharomyces_cerevisiae_budding_yeast; initial 1; KEGG sce00020; GO:0006099. Original Kegg Entry Citrate cycle (TCA cycle) - Saccharomyces cerevisiae (budding yeast)
- ENO1: initial 1; KEGG sce:YGR254W; KEGG sce:YHR174W; KEGG sce:YMR323W; KEGG sce:YOR393W; GeneID 853169; GeneID 856579; GeneID 855373; GeneID 854575. Original Kegg Entry Description for “ENO1, HSP48”: Eno1p (EC:4.2.1.11) Description for “ENO2”: Eno2p (EC:4.2.1.11) Description for “ERR3”: Err3p (EC:4.2.1.11) Description for “ERR1”: Err1p (EC:4.2.1.11)
- GPM2...: symbol GPM2; initial 1; KEGG sce:YDL021W; KEGG sce:YKL152C; KEGG sce:YKR043C; GeneID 851541; GeneID 853705; GeneID 853917; UniProt Q12008 GPM2; UniProt P00950 GPM1. Original Kegg Entry Description for “GPM2”: Gpm2p (EC:5.4.2.1) Description for “GPM1”: Gpm1p (EC:5.4.2.1)
- TDH3: initial 1; KEGG sce:YGR192C; KEGG sce:YJL052W; KEGG sce:YJR009C; GeneID 853106; GeneID 853395; GeneID 853465; UniProt P00359 TDH3; UniProt P00360 TDH1. Original Kegg Entry Description for “TDH3, GLD1, HSP35, HSP36, SSS2”: Tdh3p (EC:1.2.1.12) Description for “TDH1, GLD3”: Tdh1p (EC:1.2.1.12) Description for “TDH2, GLD2”: Tdh2p (EC:1.2.1.12)
- Carbon fixation in photosynthetic organisms: symbol Carbon_fixation_in_photosynthetic_organisms; initial 1; KEGG map00710. Original Kegg Entry Carbon fixation in photosynthetic organisms
- TPI1: initial 1; KEGG sce:YDR050C; GeneID 851620; UniProt P00942 TPI1. Original Kegg Entry Description for “TPI1”: Tpi1p (EC:5.3.1.1)
- PFK1...: symbol PFK1; initial 1; KEGG sce:YGR240C; KEGG sce:YMR205C; GeneID 853155; GeneID 855245; UniProt P16861 PFK1; UniProt P16862 PFK2. Original Kegg Entry Description for “PFK1”: Pfk1p (EC:2.7.1.11) Description for “PFK2”: Pfk2p (EC:2.7.1.11)
- FBP1: initial 1; KEGG sce:YLR377C; GeneID 851092; UniProt P09201 FBP1. Original Kegg Entry Description for “FBP1, ACN8”: Fbp1p (EC:3.1.3.11)
- K02777...: symbol K02777; initial 1; KEGG K02777; KEGG K02778; KEGG K02779; KEGG K02790; KEGG K02791; GO:0008982. Original Kegg Entry Description for “PTS-Glc-EIIA, crr”: PTS system, glucose-specific IIA component [EC:2.7.1.69] Description for “PTS-Glc-EIIB, ptsG”: PTS system, glucose-specific IIB component [EC:2.7.1.69] Description for “PTS-Glc-EIIC, ptsG”: PTS system, glucose-specific IIC component Description for “PTS-Mal-EIIB, malX”: PTS system, maltose and glucose-specific IIB component [EC:2.7.1.69] Description for “PTS-Mal-EIIC, malX”: PTS system, maltose and glucose-specific IIC component
- PGI1: initial 1; KEGG sce:YBR196C; GeneID 852495; UniProt P12709 PGI1. Original Kegg Entry Description for “PGI1, CDC30”: Pgi1p (EC:5.3.1.9)
- PGM1...: symbol PGM1; initial 1; KEGG sce:YKL127W; KEGG sce:YMR105C; KEGG sce:YMR278W; GeneID 853732; GeneID 855131; GeneID 855321; UniProt P33401 PGM1; UniProt P37012 PGM2. Original Kegg Entry Description for “PGM1”: Pgm1p (EC:5.4.2.2) Description for “PGM2, GAL5”: Pgm2p (EC:5.4.2.2) Description for “PGM3”: Pgm3p
- PGI1: symbol PGI1_1; initial 1; KEGG sce:YBR196C; GeneID 852495; UniProt P12709 PGI1. Original Kegg Entry Description for “PGI1, CDC30”: Pgi1p (EC:5.3.1.9)
- GLK1: initial 1; KEGG sce:YCL040W; KEGG sce:YFR053C; KEGG sce:YGL253W; GeneID 850317; GeneID 850614; GeneID 852639; UniProt P17709 GLK1; UniProt P04806 HXK1. Original Kegg Entry Description for “GLK1, HOR3”: Glk1p (EC:2.7.1.1 2.7.1.2) Description for “HXK1”: Hxk1p (EC:2.7.1.4 2.7.1.1) Description for “HXK2, HEX1, HKB, SCI2”: Hxk2p (EC:2.7.1.4 2.7.1.1)
- K12407...: symbol K12407; initial 1; KEGG K12407; KEGG K00845; GeneID 2645; GeneID 737923; GeneID 100459152; GeneID 699728; GeneID 103988; GeneID 24385. Original Kegg Entry Description for “GCK”: glucokinase [EC:2.7.1.2] Description for “glk”: glucokinase [EC:2.7.1.2]
- PGI1: symbol PGI1_2; initial 1; KEGG sce:YBR196C; GeneID 852495; UniProt P12709 PGI1. Original Kegg Entry Description for “PGI1, CDC30”: Pgi1p (EC:5.3.1.9)
- YMR099C: initial 1; KEGG sce:YMR099C; GeneID 855125; UniProt Q03161. Original Kegg Entry
- GAL10: initial 1; KEGG sce:YBR019C; GeneID 852307; UniProt P04397 GAL10. Original Kegg Entry Description for “GAL10”: Gal10p (EC:5.1.3.2 5.1.3.3)
- K12407...: symbol K12407_1; initial 1; KEGG K12407; KEGG K00845; GeneID 2645; GeneID 737923; GeneID 100459152; GeneID 699728; GeneID 103988; GeneID 24385. Original Kegg Entry Description for “GCK”: glucokinase [EC:2.7.1.2] Description for “glk”: glucokinase [EC:2.7.1.2]
- GLK1: symbol GLK1_1; initial 1; KEGG sce:YCL040W; KEGG sce:YFR053C; KEGG sce:YGL253W; GeneID 850317; GeneID 850614; GeneID 852639; UniProt P17709 GLK1; UniProt P04806 HXK1. Original Kegg Entry Description for “GLK1, HOR3”: Glk1p (EC:2.7.1.1 2.7.1.2) Description for “HXK1”: Hxk1p (EC:2.7.1.4 2.7.1.1) Description for “HXK2, HEX1, HKB, SCI2”: Hxk2p (EC:2.7.1.4 2.7.1.1)
- G6PC: initial 1; KEGG K01084; GeneID 2538; GeneID 741431; GeneID 100446540; GeneID 712053; GeneID 14377; GeneID 25634; GeneID 403492. Original Kegg Entry Description for “G6PC”: glucose-6-phosphatase [EC:3.1.3.9]
- agp: initial 1; KEGG K01085; GO:0008877. Original Kegg Entry Description for “agp”: glucose-1-phosphatase [EC:3.1.3.10]
- E2.7.1.41: symbol E27141; initial 1; KEGG K05344; GO:0047937. Original Kegg Entry Description for “E2.7.1.41”: glucose-1-phosphate phosphodismutase [EC:2.7.1.41]
- LPD1: initial 1; KEGG sce:YFL018C; KEGG sce:YPL017C; GeneID 850527; GeneID 856090; UniProt P09624 LPD1; UniProt Q02733 IRC15. Original Kegg Entry Description for “LPD1, HPD1”: Lpd1p (EC:1.8.1.4) Description for “IRC15”: Irc15p
- PGK1: initial 1; KEGG sce:YCR012W; GeneID 850370; UniProt P00560 PGK1. Original Kegg Entry Description for “PGK1”: Pgk1p (EC:2.7.2.3)
- ppgK: initial 1; KEGG K00886; GO:0047330. Original Kegg Entry Description for “ppgK”: polyphosphate glucokinase [EC:2.7.1.63]
- ppgK: symbol ppgK_1; initial 1; KEGG K00886; GO:0047330. Original Kegg Entry Description for “ppgK”: polyphosphate glucokinase [EC:2.7.1.63]
- K02777...: symbol K02777_1; initial 1; KEGG K02777; KEGG K02749; KEGG K02750; KEGG K02752; KEGG K02753; GO:0008982. Original Kegg Entry Description for “PTS-Glc-EIIA, crr”: PTS system, glucose-specific IIA component [EC:2.7.1.69] Description for “PTS-Arb-EIIB, glvB”: PTS system, arbutin-like IIB component [EC:2.7.1.69] Description for “PTS-Arb-EIIC, glvC”: PTS system, arbutin-like IIC component Description for “PTS-Asc-EIIB, ascF”: PTS system, arbutin-, cellobiose-, and salicin-specific IIB component [EC:2.7.1.69] Description for “PTS-Asc-EIIC, ascF”: PTS system, arbutin-, cellobiose-, and salicin-specific IIC component
- K02777...: symbol K02777_2; initial 1; KEGG K02777; KEGG K02752; KEGG K02753; GO:0008982. Original Kegg Entry Description for “PTS-Glc-EIIA, crr”: PTS system, glucose-specific IIA component [EC:2.7.1.69] Description for “PTS-Asc-EIIB, ascF”: PTS system, arbutin-, cellobiose-, and salicin-specific IIB component [EC:2.7.1.69] Description for “PTS-Asc-EIIC, ascF”: PTS system, arbutin-, cellobiose-, and salicin-specific IIC component
- K01222...: symbol K01222; initial 1; KEGG K01222; KEGG K01223; GO:0008706. Original Kegg Entry Description for “E3.2.1.86A, celF”: 6-phospho-beta-glucosidase [EC:3.2.1.86] Description for “E3.2.1.86B, bglA”: 6-phospho-beta-glucosidase [EC:3.2.1.86]
- K01222...: symbol K01222_1; initial 1; KEGG K01222; KEGG K01223; GO:0008706. Original Kegg Entry Description for “E3.2.1.86A, celF”: 6-phospho-beta-glucosidase [EC:3.2.1.86] Description for “E3.2.1.86B, bglA”: 6-phospho-beta-glucosidase [EC:3.2.1.86]
- Glucose: initial 1; KEGG C00031; CHEBI:4167. Original Kegg Entry Glucose All given names: D-Glucose Grape sugar Dextrose Glucose Formula: C6H12O6
- Cori ester: symbol Cori_ester; initial 1; KEGG C00103; CHEBI:16077. Original Kegg Entry D-Glucose alpha-1-phosphate All given names: D-Glucose 1-phosphate alpha-D-Glucose 1-phosphate Cori ester D-Glucose alpha-1-phosphate Formula: C6H13O9P
- 2-Phospho-D-glycerate: symbol SId_PhosphoDglycerate; initial 1; KEGG C00631; CHEBI:17835. Original Kegg Entry D-Glycerate 2-phosphate All given names: 2-Phospho-D-glycerate D-Glycerate 2-phosphate Formula: C3H7O7P
- alpha-D-Glucose: symbol alphaDGlucose; initial 1; KEGG C00267; CHEBI:17925. Original Kegg Entry alpha-D-Glucose Formula: C6H12O6
- beta-D-Glucose: symbol betaDGlucose; initial 1; KEGG C00221; CHEBI:15903. Original Kegg Entry beta-D-Glucose Formula: C6H12O6
- Glycerone phosphate: symbol Glycerone_phosphate; initial 1; KEGG C00111; CHEBI:16108. Original Kegg Entry Dihydroxyacetone phosphate All given names: Glycerone phosphate Dihydroxyacetone phosphate Formula: C3H7O6P
- beta-D-Glucose 6-phosphate: symbol betaDGlucose_6phosphate; initial 1; KEGG C01172; CHEBI:17719. Original Kegg Entry beta-D-Glucose 6-phosphate Formula: C6H13O9P
- alpha-D-Glucose 6-phosphate: symbol alphaDGlucose_6phosphate; initial 1; KEGG C00668; CHEBI:17665. Original Kegg Entry alpha-D-Glucose 6-phosphate Formula: C6H13O9P
- beta-D-Fructose 6-phosphate: symbol betaDFructose_6phosphate; initial 1; KEGG C05345; CHEBI:16084. Original Kegg Entry beta-D-Fructose 6-phosphate Formula: C6H13O9P
- PEP: initial 1; KEGG C00074; CHEBI:18021; CHEBI:44897. Original Kegg Entry PEP All given names: Phosphoenolpyruvate Phosphoenolpyruvic acid PEP Formula: C3H5O6P
- 3-Phosphoglycerate: symbol SId_Phosphoglycerate; initial 1; KEGG C00197; CHEBI:17794. Original Kegg Entry 3-Phosphoglycerate All given names: 3-Phospho-D-glycerate D-Glycerate 3-phosphate 3-Phospho-(R)-glycerate 3-Phosphoglycerate Formula: C3H7O7P
- 1,3-Bisphospho-D-glycerate: symbol SId_3BisphosphoDglycerate; initial 1; KEGG C00236; CHEBI:16001. Original Kegg Entry (R)-2-Hydroxy-3-(phosphonooxy)-1-monoanhydride with phosphoric propanoic acid All given names: 3-Phospho-D-glyceroyl phosphate 1,3-Bisphospho-D-glycerate (R)-2-Hydroxy-3-(phosphonooxy)-1-monoanhydride with phosphoric propanoic acid Formula: C3H8O10P2
- L-Lactate: symbol LLactate; initial 1; KEGG C00186; CHEBI:422. Original Kegg Entry L-Lactic acid All given names: (S)-Lactate L-Lactate L-Lactic acid Formula: C3H6O3
- Lipoamide-E: symbol LipoamideE; initial 1; KEGG C15972. Original Kegg Entry Lipoamide-E All given names: Enzyme N6-(lipoyl)lysine Lipoamide-E Formula: C8H14NOS2R
- Ethanol: initial 1; KEGG C00469; CHEBI:16236. Original Kegg Entry Methylcarbinol All given names: Ethanol Ethyl alcohol Methylcarbinol Formula: C2H6O
- Pyruvate: initial 1; KEGG C00022; CHEBI:32816. Original Kegg Entry Pyroracemic acid All given names: Pyruvate Pyruvic acid 2-Oxopropanoate 2-Oxopropanoic acid Pyroracemic acid Formula: C3H4O3
- 2-Hydroxyethyl-ThPP: symbol SId_HydroxyethylThPP; initial 1; KEGG C05125; CHEBI:978. Original Kegg Entry 2-Hydroxyethyl-ThPP All given names: 2-(alpha-Hydroxyethyl)thiamine diphosphate 2-Hydroxyethyl-ThPP Formula: C14H23N4O8P2S
- Acetyl-CoA: symbol AcetylCoA; initial 1; KEGG C00024; CHEBI:15351. Original Kegg Entry Acetyl coenzyme A All given names: Acetyl-CoA Acetyl coenzyme A Formula: C23H38N7O17P3S
- Ethanal: initial 1; KEGG C00084; CHEBI:15343. Original Kegg Entry Ethanal All given names: Acetaldehyde Ethanal Formula: C2H4O
- S-Acetyldihydrolipoamide-E: symbol SAcetyldihydrolipoamideE; initial 1; KEGG C16255. Original Kegg Entry S-Acetyldihydrolipoamide-E All given names: [Dihydrolipoyllysine-residue acetyltransferase] S-acetyldihydrolipoyllysine S-Acetyldihydrolipoamide-E Formula: C10H18NO2S2R
- Dihydrolipoamide-E: symbol DihydrolipoamideE; initial 1; KEGG C15973. Original Kegg Entry Dihydrolipoamide-E All given names: Enzyme N6-(dihydrolipoyl)lysine Dihydrolipoamide-E Formula: C8H16NOS2R
- beta-D-Fructose 1,6-bisphosphate: symbol betaDFructose_16bisphosphate; initial 1; KEGG C05378; CHEBI:28013. Original Kegg Entry beta-D-Fructose 1,6-bisphosphate Formula: C6H14O12P2
- Ursin: initial 1; KEGG C06186; CHEBI:18305. Original Kegg Entry Hydroquinone-O-beta-D-glucopyranoside All given names: Arbutin Ursin Uvasol Hydroquinone-O-beta-D-glucopyranoside Formula: C12H16O7
- Arbutin-6P: symbol Arbutin6P; initial 1; KEGG C06187; CHEBI:2807. Original Kegg Entry Arbutin-6P All given names: Arbutin 6-phosphate Arbutin-6P Formula: C12H17O10P
- Salicin-6P: symbol Salicin6P; initial 1; KEGG C06188; CHEBI:9003. Original Kegg Entry Salicin-6P All given names: Salicin 6-phosphate Salicin-6P Formula: C13H19O10P
- Salicin: initial 1; KEGG C01451; CHEBI:17814. Original Kegg Entry Salicoside All given names: Salicin Salicoside Formula: C13H18O7
- pckA: initial 1; KEGG K01596; GeneID 5105; GeneID 452807; GeneID 100172601; GeneID 696207; GeneID 18534; GeneID 361042; GeneID 403560. Original Kegg Entry Description for “E4.1.1.32, pckA, PEPCK”: phosphoenolpyruvate carboxykinase (GTP) [EC:4.1.1.32]
- Oxaloacetate: initial 1; KEGG C00036; CHEBI:30744. Original Kegg Entry keto-Oxaloacetate All given names: Oxaloacetate Oxalacetic acid Oxaloacetic acid 2-Oxobutanedioic acid Oxosuccinic acid keto-Oxaloacetate Formula: C4H4O5
- K14028...: symbol K14028; initial 1; KEGG K14028; KEGG K14029. Original Kegg Entry Description for “mdh1”: methanol dehydrogenase (cytochrome c) subunit 1 [EC:1.1.2.7] Description for “mdh2”: methanol dehydrogenase (cytochrome c) subunit 2 [EC:1.1.2.7]
- PCK1: initial 1; KEGG sce:YKR097W; GeneID 853972; UniProt P10963 PCK1. Original Kegg Entry Description for “PCK1, JPM2, PPC1”: Pck1p (EC:4.1.1.49)
- eutG: initial 1; KEGG K04022. Original Kegg Entry Description for “eutG”: alcohol dehydrogenase
- Propanoate metabolism - Saccharomyces cerevisiae (budding yeast): symbol Propanoate_metabolism__Saccharomyces_cerevisiae_budding_yeast; initial 1; KEGG sce00640. Original Kegg Entry Propanoate metabolism - Saccharomyces cerevisiae (budding yeast)
- gap2: initial 1; KEGG K00150; GO:0043891. Original Kegg Entry Description for “gap2”: glyceraldehyde-3-phosphate dehydrogenase (NAD(P)) [EC:1.2.1.59]
- E1.2.7.6: symbol E1276; initial 1; KEGG K11389; GO:0043797. Original Kegg Entry Description for “E1.2.7.6”: glyceraldehyde-3-phosphate dehydrogenase (ferredoxin) [EC:1.2.7.6]
- gapN: initial 1; KEGG K00131; GeneID 100249114; GeneID 4345685; GeneID 542583; GO:0008886. Original Kegg Entry Description for “E1.2.1.9, gapN”: glyceraldehyde-3-phosphate dehydrogenase (NADP) [EC:1.2.1.9]
- K00169...: symbol K00169; initial 1; KEGG K00169; KEGG K00170; KEGG K00172; KEGG K00171; GO:0019164. Original Kegg Entry Description for “porA”: pyruvate ferredoxin oxidoreductase, alpha subunit [EC:1.2.7.1] Description for “porB”: pyruvate ferredoxin oxidoreductase, beta subunit [EC:1.2.7.1] Description for “porG”: pyruvate ferredoxin oxidoreductase, gamma subunit [EC:1.2.7.1] Description for “porD”: pyruvate ferredoxin oxidoreductase, delta subunit [EC:1.2.7.1]
- aor: initial 1; KEGG K03738; GO:0016625. Original Kegg Entry Description for “E1.2.7.5, aor”: aldehyde:ferredoxin oxidoreductase [EC:1.2.7.5]
- DPG: initial 1; KEGG C01159; CHEBI:17720. Original Kegg Entry DPG All given names: 2,3-Bisphospho-D-glycerate 2,3-Disphospho-D-glycerate D-Greenwald ester DPG Formula: C3H8O10P2
- BPGM: initial 1; KEGG K01837; GeneID 669; GeneID 463746; GeneID 100445966; GeneID 706741; GeneID 12183; GeneID 296973; GeneID 482704. Original Kegg Entry Description for “BPGM”: bisphosphoglycerate mutase [EC:5.4.2.4 5.4.2.1 3.1.3.13]
- BPGM: symbol BPGM_1; initial 1; KEGG K01837; GeneID 669; GeneID 463746; GeneID 100445966; GeneID 706741; GeneID 12183; GeneID 296973; GeneID 482704. Original Kegg Entry Description for “BPGM”: bisphosphoglycerate mutase [EC:5.4.2.4 5.4.2.1 3.1.3.13]
- Glyceraldehyde 3-phosphate: symbol Glyceraldehyde_3phosphate; initial 1; KEGG C00118; CHEBI:29052. Original Kegg Entry Glyceraldehyde 3-phosphate All given names: D-Glyceraldehyde 3-phosphate (2R)-2-Hydroxy-3-(phosphonooxy)-propanal Glyceraldehyde 3-phosphate Formula: C3H7O6P
- ACS1: initial 1; KEGG sce:YAL054C; KEGG sce:YLR153C; GeneID 851245; GeneID 850846; UniProt Q01574 ACS1; UniProt P52910 ACS2. Original Kegg Entry Description for “ACS1, FUN44”: Acs1p (EC:6.2.1.1) Description for “ACS2”: Acs2p (EC:6.2.1.1)
- pfkC: initial 1; KEGG K00918; GO:0043844. Original Kegg Entry Description for “pfkC”: ADP-dependent phosphofructokinase/glucokinase [EC:2.7.1.146 2.7.1.147]